Organism: Shewanella baltica (strain OS223)

Sub-pathway: chorismate from D-erythrose 4-phosphate and phosphoenolpyruvate
Step 2 of 7: 3-dehydroquinate synthase, gene aroB (Sbal223_4002), UniProt B8EBF1, EC 4.2.3.4
  7-phospho-2-dehydro-3-deoxy-D-arabino-heptonate = 3-dehydroquinate + phosphate [RHEA:21968]
  Cofactors: Co(2+), Zn(2+), NAD(+)
  Location: Cytoplasm
  Evidence for the pathway: by sequence model
Step 3 of 7: 3-dehydroquinate dehydratase, gene aroQ (Sbal223_3798), UniProt B8ECJ0, EC 4.2.1.10
  3-dehydroquinate = 3-dehydroshikimate + H2O [RHEA:21096]
  Evidence for the pathway: by sequence model
Step 4 of 7: Shikimate dehydrogenase (NADP(+)), gene aroE (Sbal223_0039), UniProt B8E3K9, EC 1.1.1.25
  shikimate + NADP(+) = 3-dehydroshikimate + NADPH + H(+) [RHEA:17737]
  Evidence for the pathway: by sequence model
Step 6 of 7: 3-phosphoshikimate 1-carboxyvinyltransferase, gene aroA (Sbal223_2064), UniProt B8EA95, EC 2.5.1.19
  3-phosphoshikimate + phosphoenolpyruvate => 5-O-(1-carboxyvinyl)-3-phosphoshikimate + phosphate [RHEA:21256]
  Location: Cytoplasm
  Function: Catalyzes the transfer of the enolpyruvyl moiety of phosphoenolpyruvate (PEP) to the 5-hydroxyl of shikimate-3-phosphate (S3P) to produce enolpyruvyl shikimate-3-phosphate and inorganic phosphate.
  Evidence for the pathway: by sequence model
Step 7 of 7: Chorismate synthase, gene aroC (Sbal223_1607), UniProt B8EEA7, EC 4.2.3.5
  5-O-(1-carboxyvinyl)-3-phosphoshikimate = chorismate + phosphate [RHEA:21020]
  Cofactors: FMNH2
  Evidence for the pathway: by sequence model

Pathway: chorismate biosynthesis (metabolic intermediate biosynthesis) in Shewanella baltica (strain OS223).
